1,4-dihydroxy-2-naphthoate biosynthesis in Histophilus somni (strain 2336) (Haemophilus somnus)

Class: Quinol/quinone metabolism

Sub-pathway: 1,4-dihydroxy-2-naphthoate from chorismate
Step 2 of 7: 2-succinyl-5-enolpyruvyl-6-hydroxy-3-cyclohexene-1-carboxylate synthase, gene menD (HSM_0968), UniProt B0UT51, EC 2.2.1.9
  isochorismate + 2-oxoglutarate + H(+) = 5-enolpyruvoyl-6-hydroxy-2-succinyl-cyclohex-3-ene-1-carboxylate + CO2 [RHEA:25593]
  Cofactors: Mg(2+), Mn(2+), thiamine diphosphate
  Evidence for the pathway: by sequence model
